diphthamide-[translation elongation factor 2] (cpd41834) in ModelSEED biochemistry

Formed in:
- ATP + NH3 + diphthine-[translation elongation factor 2] <=> PPi + AMP + H+ + diphthamide-[translation elongation factor 2] (rxn49301)
Consumed in:
- NAD + diphthamide-[translation elongation factor 2] <=> H+ + Nicotinamide + N-(ADP-D-ribosyl)diphthamide-[translation elongation factor 2] (rxn48712)